# Hand2 (heart and neural crest derivatives expressed 2)

Organism: Mus musculus
Source: TRRUST v2
Content: regulatory links found by sentence-based text mining and checked by hand

Activated targets (1):
- Phox2b (paired-like homeobox 2b): PMID 21453680

Repressed targets (3):
- Dlx5 (distal-less homeobox 5): PMID 21558373
- Dlx6 (distal-less homeobox 6): PMID 21558373
- Runx2 (runt related transcription factor 2): PMID 19144722

Targets, direction not stated (2):
- Msx1 (msh homeobox 1): PMID 9671575
- Dbh (dopamine beta hydroxylase): PMID 24565998
